Ligand: L-Alanine
Organism: Mus musculus

Receptors in cell-cell communication lists:
Gprc6a (G protein-coupled receptor family C group 6 member A): listed by MEBOCOST; metabolite receptor